microRNA: hsa-miR-656-3p
Species: Homo sapiens
Database: miRTarBase
Content: experimentally tested microRNA to target interactions; genes are those of the organism named

Repressed targets with strong evidence (1):
- BMPR1A (bone morphogenetic protein receptor type 1A): Luciferase reporter assay, qRT-PCR, Western blot; PMID 24480809

Weak evidence from HITS-CLIP, PMID 19536157 (5):
CRIPT LIN9 METTL8 SCOC UGT2B4

Weak evidence from HITS-CLIP, PMID 21572407 (9):
- CXCL5 (C-X-C motif chemokine ligand 5)
- HERPUD2 (HERPUD family member 2)
- HHIP (hedgehog interacting protein)
- MOSMO (modulator of smoothened)
- RRAGC (Ras related GTP binding C)
- SIK3 (SIK family kinase 3)
- TMEM178B (transmembrane protein 178B)
- TTYH3 (tweety family member 3)
- ZBTB7A (zinc finger and BTB domain containing 7A)

Weak evidence from HITS-CLIP, PMID 23313552 (4):
- KATNAL1 (katanin catalytic subunit A1 like 1)
- L1CAM (L1 cell adhesion molecule)
- TFRC (transferrin receptor)
- TM9SF3 (transmembrane 9 superfamily member 3)

Weak evidence from HITS-CLIP, PMID 23824327 (6):
- AJAP1 (adherens junctions associated protein 1)
- FYB1 (FYN binding protein 1)
- PEX2 (peroxisomal biogenesis factor 2)
- RAB3GAP1 (RAB3 GTPase activating protein catalytic subunit 1)
- REL (REL proto-oncogene, NF-kB subunit)
- SEMA3F (semaphorin 3F)

Weak evidence from HITS-CLIP, PMID 27418678 (1):
ZNF607

Weak evidence from PAR-CLIP, HITS-CLIP, PMID 21572407 (6):
ZBTB18 BACH2 LONRF3 EPHA1 LRRC31 ARID5B

Weak evidence from PAR-CLIP, PMID 20371350 (8):
- SRP9 (signal recognition particle 9)
- AASDHPPT (aminoadipate-semialdehyde dehydrogenase-phosphopantetheinyl transferase)
- ALKBH5 (alkB homolog 5, RNA demethylase)
- ZNF460 (zinc finger protein 460)
- CDC50A (cell division cycle 50 P4-ATPase accessory subunit A)
- EXOC8 (exocyst complex component 8)
- SVIP (small VCP interacting protein)
- CCDC80 (coiled-coil domain containing 80)

Weak evidence from PAR-CLIP, PMID 21572407 (22):
SYNCRIP, ASH1L, ZFP36L2, ZFP36L1, LMNB2, BRAP, ARGLU1, RORA, AKAP11, FBXW7, EIF2B1, WARS2, TRIM8, RAB5C, CCND2, NEDD4L, ARSK, MDM2, JCAD, PDPK1, TAGLN2, TTC8

Weak evidence from PAR-CLIP, PMID 22012620 (5):
- DNAJC21 (DnaJ heat shock protein family (Hsp40) member C21)
- SAR1B (secretion associated Ras related GTPase 1B)
- BRI3BP (BRI3 binding protein)
- SPIN4 (spindlin family member 4)
- ID4 (inhibitor of DNA binding 4)

Weak evidence from PAR-CLIP, PMID 22100165 (6):
DGKH, EXOC5, KIAA0408, PPP3R1, PRMT7, RNF41

Weak evidence from PAR-CLIP, PMID 22291592 (1):
COQ10B

Weak evidence from PAR-CLIP, PMID 23446348 (37):
ARID1B, SPATA2, RABGAP1, CRIM1, RAI1, PHF8, FZD5, CREB1, AMER1, TAFA1, ELK4, NUFIP2, SCAMP1, IKZF4, SPSB1, ARK2N, ZFP62, STRN, ITPRIPL2, PTP4A2, ZDHHC5, ZXDA, ZNF703, NR2C2, TMBIM6,
HIC2, SLC35F6, NRIP1, CUL2, HOXC4, MGAT4C, HSP90AA1, SLC16A1, NFIB, TNFSF9, STARD8, AKAP8

Weak evidence from PAR-CLIP, PMID 23592263 (6):
BUB3, CD55, GNG5, ITGB8, SH3BP5, ZNF138

Weak evidence from PAR-CLIP, PMID 24398324 (1):
DNAJA1

Weak evidence from PAR-CLIP, PMID 26701625 (2):
- H3-3B (H3.3 histone B)
- EREG (epiregulin)

Weak evidence from PAR-CLIP, PMID 27292025 (4):
- CCSER2 (coiled-coil serine rich protein 2)
- ARL6IP1 (ARL6 interacting reticulophagy regulator 1)
- HOXA11 (homeobox A11)
- PURA (purine rich element binding protein A)
